Organism: Pseudomonas aeruginosa PAO1
Location: Cytoplasmic Membrane
General function: transport, dipeptide transport
Specific function: transporter activity, dipeptide transporter activity, peptide binding

Gene Ontology:
Function: transporter activity; dipeptide transporter activity; peptide binding
Process: transport; dipeptide transport

Protein: probable binding protein component of ABC transporter (PA4500)